Relations of Homo sapiens SNAPC2 in Comparative Toxicogenomics Database, through Pathway Commons

SNAPC2 is affected by atrazine [PMID 22378314]; benzo[a]pyrene [PMID 27901495]; cadmium atom [PMID 23369406]; diazinon [PMID 22964155]; doxorubicin [PMID 29803840]; fulvestrant [PMID 31601247]; paracetamol [PMID 29067470, 33387578]; temozolomide [PMID 31758290]; urethane [PMID 28818685]; valproic acid [PMID 29154799].